Hbegf (MGI:MGI:96070)
GO-CAM causal activity model. Organism: Mus musculus.

Annotated activities:
- Hbegf acts causally upstream of or within positive regulation of cell population proliferation [direct assay: PMID 8702723]
- Hbegf acts causally upstream of or within epidermal growth factor receptor signaling pathway [direct assay: PMID 12621152]
- Hbegf acts causally upstream of or within regulation of heart contraction [mutant phenotype: PMID 12621152]
- Hbegf acts causally upstream of or within positive regulation of peptidyl-tyrosine phosphorylation [direct assay: PMID 8702723]